Pathway figure: Influence of microRNAs on the hippo signaling pathway in gliomas
Paper: The Spectrum of Molecular Pathways in Gliomas—An Up-to-Date Review. Reinhold Nafe, et al. Biomedicines. 2023 Aug;11(8). PMC10452344, F1
Candidate Homo sapiens genes, from OCR of the figure and alias matching: NF2, MST1, LATS1, PTPN2, PTPN14, YAP1, TEAD1

Caption: Influence of microRNAs on the hippo signaling pathway in gliomas. Major tumor suppressors of the hippo pathway, mammalian STE20-like protein kinases 1 and 2 (MST1/2), and major tumor suppressors 1 and 2 (LATS1/2) can be downregulated by the microRNAs miR-130b, miR-15a/b, and miR-221 [121,122,123]. The tumor-suppressor protein tyrosine phosphatase non-receptor type 14 (PTPN14) can be downregulated by miR-4516 [124]. In the nucleus, the transcription factor TEA domain member 1 (TEAD1) forms a complex with the active (non-phosphorylated) proto-oncogene Yes-associated protein 1 (YAP1) and the transcription co-activator with PDZ-binding motif (TAZ), thereby promoting transcription activity, proliferation, and cell survival. TEAD1 can be downregulated by the microRNAs miR-195-5p and miR-524 [125,126]
